MIBiG BGC0000606: lactazole

Organism: Streptomyces lactacystinaeus (NCBI taxon 1332838)
Biosynthetic class: ribosomal, RiPP (RiPP type Thiopeptide)
Locus: AB820694.1
Annotation: completeness unknown, quality questionable.

Compounds
- lactazole: bioactivity: cytotoxic

Genes, in cluster order
- ltc74 (BAO57433.1): serine/threonine protein kinase. predicted role: biosynthetic; domains Pkinase, LANC_like
- lazA (BAO57434.1): lactazole precursor peptide
- lazB (BAO57435.1): lantibiotic-type dehydratase. predicted role: biosynthetic; domains Lant_dehydr_N
- lazC (BAO57436.1): lantibiotic-type dehydratase. predicted role: biosynthetic; domains Lant_dehydr_C
- lazD (BAO57437.1): hypothetical protein. predicted role: biosynthetic, additional; domains Thiopeptide_F_RRE
- lazE (BAO57438.1): cyclodehydratase. predicted role: biosynthetic; domains YcaO, TIGR03604
- lazF (BAO57439.1): dehydrogenase. predicted role: biosynthetic; domains Lant_dehydr_C, PF00881
- ltc66 (BAO57440.1): peptidase
- ltc65 (BAO57441.1): creatininase

References: PMID 24768308